Clinical utility of GFAP as a biomarker in TBI and AD
Deciphering the Structural Biology of GFAP: Connotations of Its Potency in Presaging the Diagnosis for Traumatic Brain Injury and AD. Sri Harsha Kanuri, et al. Neurol Int. 2025 Sep;17(9). PMC12472827, F6

Clinical utility of GFAP as a biomarker in TBI and AD. Neuronal damage induced during TBI and AD pathogenesis will provoke astrocyte migration and morphological transformation. Studies speculate that there are different morphological phenotypes of astrocytes in TBI and AD. These multiple phenotypes of astrocytes will be instrumental in neuronal repair and healing. As a part of astrogliosis, there will be overproduction and concomitant release of GFAP into the neuronal extracellular space. GFAP will transverse through peri-arterial, capillary, peri-venous, and glymphatic pathways and will ultimately escape into the systemic circulation. The fluctuations of GFAP in the blood can be used as a premonition to forecast clinical severity and prognosis of TBI and AD. Unfortunately, due to TBI- and AD-induced encumbrances blocking the excretory pathway, smooth sailing of GFAP from brain circulation into systemic circulation should not be expected. Future research studies are needed to ascertain these impediments in the disease context before we can safely rely on GFAP for presaging disease-related changes in TBI and AD

Automatic matches of the figure's words to Mus musculus gene names (unchecked): Ad, Gfap, It
